# Transferred to 1.14.14.81
EC 1.14.13.88
Class: Oxidoreductases > Acting on paired donors, with incorporation or reduction of molecular oxygen > With NADH or NADPH as one donor, and incorporation of one atom of oxygen into the other donor

Reactions in KEGG
Quercetin + [Reduced NADPH---hemoprotein reductase] + Oxygen <=> Myricetin + [Oxidized NADPH---hemoprotein reductase] + H2O (R10258)
Luteolin + [Reduced NADPH---hemoprotein reductase] + Oxygen <=> Tricetin + [Oxidized NADPH---hemoprotein reductase] + H2O (R10260)

Comment
Transferred entry: flavanoid 3,5-hydroxylase. Now EC 1.14.14.81, flavanoid 3,5-hydroxylase

History
EC 1.14.13.88 created 2004, deleted 2018
